Glance at the Molecules That Regulate Oligodendrocyte Myelination
A Glance at the Molecules That Regulate Oligodendrocyte Myelination. Shunqi Wang, et al. Curr Issues Mol Biol. 2022 May;44(5):2194-2216. PMC9164040, F2

The role of the Wnt signaling pathway in OPC proliferation and OL differentiation. β-Catenin is the crucial effector in the canonical Wnt signaling pathway. When the WNT is absent, β-Catenin is phosphorated by GSK3β in the complex, and the phosphorylation is the signal for ubiquitination, leading to the digestion of β-Catenin. After WNT is activated, β-Catenin in the free state enters the nucleus and promotes OPC proliferation via binding with TCF7L2. HDAC may compete with β-Catenin to interact with TCF7L2 and switches TCF7L2 from an inhibitor to an activator in OL differentiation.

Possible Homo sapiens genes, matched automatically to the figure's text: CTNNB1, PC, GSK3B, TCF7L2
